Ccs (MGI:MGI:1333783)
Organism: Mus musculus
Type: Gene Ontology causal activity model

Annotated activities:
- Ccs acts causally upstream of or within positive regulation of oxidoreductase activity [mutant phenotype: PMID 12968068]